WAVE regulatory complex
Organism: Drosophila melanogaster
Complex Portal accession: CPX-2972
Also called: SCAR complex; WRC complex
Assembly: Heteropentamer.

Coordinates Arp2/3-mediated actin polymerization by controlling the activity of the WAVE/SCAR protein. In response to upstream signals, the WAVE Regulatory complex is both recruited to the membrane and concomitantly triggered to release its inhibition of WAVE.

Gene Ontology: SCAR complex (GO:0031209); regulation of Arp2/3 complex-mediated actin nucleation (GO:0034315)

Components:
SCAR (UniProt M9PCP4), 1 copy
Hem (Membrane-associated protein Hem, UniProt P55162), 1 copy
HSPC300 (UniProt Q8MLQ0), 1 copy
Cyfip (Cytoplasmic FMR1-interacting protein, UniProt Q9VF87), 1 copy
Abi (UniProt Q9Y0S9), 1 copy

Evidence: physical interaction evidence used in manual assertion (ECO:0000353); intact:EBI-9206622
References: PMID 23354023